Drug: Divarasib (USAN/INN)
KEGG drug D12639

## Properties
  Formula: C29H32ClF4N7O2
  Exact mass: 621.2242
  Mol weight: 622.05

## Efficacy
  Antineoplastic

## Targets
  KRAS

## Pathways of the targets
  Ras signaling pathway (hsa04014)
  PI3K-Akt signaling pathway (hsa04151)
  Pathways in cancer (hsa05200)

## Classification
  Target-based classification of drugs > Not elsewhere classified > Environmental information processing > G protein > KRAS

## Comment
  Chemical structure group: DG03271

## Cross-references
  CAS: 2417987-45-0
  PubChem: 497621052
